Growth Factor Receptor Signaling Inhibition Prevents SARS-CoV-2 Replication
Growth Factor Receptor Signaling Inhibition Prevents SARS-CoV-2 Replication. Kevin Klann, et al. Mol Cell. 2020 Oct 1;80(1):164-174.e4. PMC7418786, F3

Drug-Target Phosphoprotein Network Analysis Identifies Growth Factor Signaling as Central Hub for Possible Intervention by Repurposed Drugs(A) Proteins significantly increased in phosphorylation (FC > 1, FDR < 0.05) were subjected to ReactomeFI pathway analysis and overlaid with a network of US Food and Drug Administration (FDA)-approved drugs. The network was filtered for drugs and drug targets only, to identify pathways that could be modulated by drug repurposing. The red lines indicate drug-target interactions, and the gray lines protein-protein interactions. The identified drugs are represented with yellow rectangles, while proteins are represented by blue circles.(B) Search across all proteins with significant phosphorylation changes upon SARS-CoV-2 infection for proteins related to the EGFR pathway. The STRING network highlights all of the proteins annotated for EGFR signaling and their direct interaction neighbors. The red lines indicate direct EGFR interactions, the black lines indicate interactions between pathway members, and the gray lines represent filtered interactions to represent the whole network.(C) Pathway representation of proteins identified in (B) to be direct functional interactors of EGFR, according to the STRING interaction database (confidence cutoff 0.9). The phosphorylation changes of all significantly regulated sites are indicated by color-coded pie charts. Red indicates upregulation and blue indicates downregulation.See also .

Text mining of the figure suggests these Homo sapiens genes: OXSR1, AAK1, PRKD2, CDC42BPB, EPHX2, MAPK14, SRC, EGFR, HDAC1, RPS6KA4, MAP2K2, SIK3, STK3, CLK3, PXN, PAG1, ITSN2, BIN1, CTNND1, FNBP1L, PACSIN3, ITSN1, REPS1, EPS15, WASL, ARHGEF7, NCK1, IQSEC1, CTTN, EPN1, EPS8, PIK3C2A, CBL, AGFG1, ABI1, SOS1, HGS, CLTA, EPS15L1, DAB2, STAMBP, ARRB1, GAK, PRKCA, PTPN1, STAT3, CTRL
